A human network variation map (an asterisk marks a variant)

[Members]
  Hedgehog signaling pathway (N00062): HH -> PTCH // SMO -> (SMO+EVC) -> (SUFU+KIF7) // GLI => (GLI1,PTCH,HHIP)
  Mutation-inactivated PTCH1 to Hedgehog signaling pathway (N00010): PTCH1* // SMO -> (SUFU+KIF7) // GLI => (BMP2/4,HHIP,GLI1,PTCH,WNT)
  Mutation-activated SMO to Hedgehog signaling pathway (N00017): SMO* -> (SUFU+KIF7) // GLI => (BMP2/4,HHIP,GLI1,PTCH,WNT)

The map described above: HH signaling (cancer)
KEGG network variation map nt06217, Homo sapiens
Category: Disease view; Cancer signaling
